Organism: Burkholderia orbicola (strain AU 1054)

Sub-pathway: L-arginine from L-ornithine and carbamoyl phosphate
Step 1 of 3: Ornithine carbamoyltransferase, gene argF (Bcen_1942), UniProt Q1BU60, EC 2.1.3.3
  carbamoyl phosphate + L-ornithine = L-citrulline + phosphate + H(+) [RHEA:19513]
  Location: Cytoplasm
  Function: Reversibly catalyzes the transfer of the carbamoyl group from carbamoyl phosphate (CP) to the N(epsilon) atom of ornithine (ORN) to produce L-citrulline.
  Evidence for the pathway: by sequence model
Step 2 of 3: Argininosuccinate synthase, gene argG (Bcen_4651), UniProt Q1BLH4, EC 6.3.4.5
  L-citrulline + L-aspartate + ATP = 2-(N(omega)-L-arginino)succinate + AMP + diphosphate + H(+) [RHEA:10932]
  Location: Cytoplasm
  Evidence for the pathway: by sequence model
Step 3 of 3: Argininosuccinate lyase, gene argH (Bcen_1818), UniProt Q1BUI4, EC 4.3.2.1
  2-(N(omega)-L-arginino)succinate = fumarate + L-arginine [RHEA:24020]
  Location: Cytoplasm
  Evidence for the pathway: by sequence model

Sub-pathway: N(2)-acetyl-L-ornithine from L-glutamate
Step 2 of 4: Acetylglutamate kinase, gene argB (Bcen_2482), UniProt Q1BSM4, EC 2.7.2.8
  N-acetyl-L-glutamate + ATP = N-acetyl-L-glutamyl 5-phosphate + ADP [RHEA:14629]
  Location: Cytoplasm
  Evidence for the pathway: by sequence model
Step 3 of 4: N-acetyl-gamma-glutamyl-phosphate reductase, gene argC (Bcen_5150), UniProt Q1BK31, EC 1.2.1.38
  N-acetyl-L-glutamate 5-semialdehyde + phosphate + NADP(+) = N-acetyl-L-glutamyl 5-phosphate + NADPH + H(+) [RHEA:21588]
  Location: Cytoplasm
  Function: Catalyzes the NADPH-dependent reduction of N-acetyl-5-glutamyl phosphate to yield N-acetyl-L-glutamate 5-semialdehyde.
  Evidence for the pathway: by sequence model

Pathway: L-arginine biosynthesis (amino-acid biosynthesis) in Burkholderia orbicola (strain AU 1054).
